WDR82 (Homo sapiens): relations recorded in Comparative Toxicogenomics Database
Gene-to-gene relations here were derived automatically, often by joining two papers through a shared chemical. They need not mean that one gene acts on the other.

WDR82 has its expression controlled by FGF2 [PMID 37664457].
WDR82 is affected by (+)-catechin [PMID 24763279]; 2,2',4,4'-Tetrabromodiphenyl ether [PMID 31675489]; 2,4,6-tribromophenol [PMID 31675489]; 3,3',5,5'-tetrabromobisphenol A [PMID 31675489]; Arsenic [PMID 25304211]; Arsenic Trioxide [PMID 15761015]; FR900359 [PMID 37730182]; Resveratrol [PMID 23557933]; benzo[a]pyrene [PMID 27901495]; benzo[a]pyrene diol epoxide I [PMID 20382639]; benzo[e]pyrene [PMID 30157460]; bisphenol A [PMID 31675489]; bortezomib [PMID 20977926]; cadmium atom [PMID 35301059]; cyclosporin A [PMID 25562108]; ivermectin [PMID 32959892]; methapyrilene [PMID 30157460]; methyl methanesulfonate [PMID 23649840]; sodium arsenite [PMID 29319823]; valproic acid [PMID 25979313].